A KEGG ortholog group

Functional classification:
* KEGG Orthology (KO) > Brite Hierarchies > Protein families: metabolism > Peptidases and inhibitors
* Peptidases and inhibitors > Serine peptidases > Family S9: prolyl oligopeptidase family

The ortholog described above: abhydrolase domain-containing protein 16B
KEGG ortholog K25825
Symbol: ABHD16B
EC: 3.-.-.-

Genes in model organisms:
* Homo sapiens (human): ABHD16B
* Mus musculus (house mouse): Abhd16b
* Rattus norvegicus (rat): Abhd16b

References:
* Shan S et al. Association of alpha/beta-Hydrolase D16B with Bovine Conception Rate and Sperm Plasma Membrane Lipid Composition. Int J Mol Sci 21:E627 (2020) PMID:31963602
